# L-Lysine
KEGG compound C00047
Also called: Lysine acid; 2,6-Diaminohexanoic acid

Properties
Formula: C6H14N2O2
Exact mass: 146.1055
Mol weight: 146.19

Reactions
L-Lysine + NAD+ <=> Delta1-Piperideine-2-carboxylate + Ammonia + NADH + H+ (R00445, EC 1.4.1.15)
L-Lysine + NAD+ + H2O <=> L-2-Aminoadipate 6-semialdehyde + NADH + Ammonia + H+ (R00446, EC 1.4.1.18)
L-Lysine + Oxygen + H2O <=> 6-Amino-2-oxohexanoate + Ammonia + Hydrogen peroxide (R00447, EC 1.4.3.14)
L-Lysine + Oxygen + NADPH + H+ <=> N6-Hydroxy-L-lysine + NADP+ + H2O (R00448, EC 1.14.13.59)
L-Lysine + Oxygen <=> 5-Aminopentanamide + CO2 + H2O (R00449, EC 1.13.12.2)
meso-2,6-Diaminoheptanedioate <=> L-Lysine + CO2 (R00451, EC 4.1.1.20)
D-Lysopine + NADP+ + H2O <=> L-Lysine + Pyruvate + NADPH + H+ (R00452, EC 1.5.1.16)
L-Lysine + Pyruvate <=> L-2-Aminoadipate 6-semialdehyde + L-Alanine (R00453, EC 2.6.1.71)
L-Lysine + Acetyl-CoA <=> N6-Acetyl-L-lysine + CoA (R00454, EC 2.3.1.306)
L-Lysine + 2-Oxoglutarate <=> L-2-Aminoadipate 6-semialdehyde + L-Glutamate (R00457, EC 2.6.1.36)
N6-Acetyl-L-lysine + H2O <=> Acetate + L-Lysine (R00458, EC 3.5.1.17)
L-Lysine <=> L-Pipecolate (R00459)
L-Lysine <=> D-Lysine (R00460, EC 5.1.1.10, 5.1.1.5)
L-Lysine <=> (3S)-3,6-Diaminohexanoate (R00461, EC 5.4.3.2)
L-Lysine <=> Cadaverine + CO2 (R00462, EC 4.1.1.18)
L-Lysine 1,6-lactam + H2O <=> L-Lysine (R00463, EC 3.5.2.11)
N6-Acyl-L-lysine + H2O <=> Carboxylate + L-Lysine (R00545, EC 3.5.1.17)
N6-Methyl-L-lysine + H2O + Oxygen <=> L-Lysine + Formaldehyde + Hydrogen peroxide (R00612, EC 1.5.3.4)
N6-(L-1,3-Dicarboxypropyl)-L-lysine + NAD+ + H2O <=> L-Lysine + 2-Oxoglutarate + NADH + H+ (R00715, EC 1.5.1.7)
N6-(L-1,3-Dicarboxypropyl)-L-lysine + NADP+ + H2O <=> L-Lysine + 2-Oxoglutarate + NADPH + H+ (R00716, EC 1.5.1.8)
ATP + L-Lysine + beta-Alanine <=> ADP + Orthophosphate + beta-Alanyl-L-lysine (R00910, EC 6.3.2.11)
beta-Alanyl-L-lysine + H2O <=> beta-Alanine + L-Lysine (R00911, EC 3.4.13.4)
Biocytin + H2O <=> Biotin + L-Lysine (R01077, EC 3.5.1.12)
Carbamoyl phosphate + L-Lysine <=> Orthophosphate + L-Homocitrulline (R01396, EC 2.1.3.8)
Acetyl phosphate + L-Lysine <=> Orthophosphate + N6-Acetyl-L-lysine (R01620, EC 2.3.1.32)
ATP + UDP-N-acetylmuramoyl-L-alanyl-D-glutamate + L-Lysine <=> ADP + Orthophosphate + UDP-N-acetylmuramoyl-L-alanyl-gamma-D-glutamyl-L-lysine (R02786, EC 6.3.2.7)
ATP + Indole-3-acetate + L-Lysine <=> ADP + Orthophosphate + N(6)-[(Indol-3-yl)acetyl]-L-lysine (R03095, EC 6.3.2.20)
ATP + L-Lysine + tRNA(Lys) <=> AMP + Diphosphate + L-Lysyl-tRNA (R03658, EC 6.1.1.6)
L-Lysine + Oxygen + H2O <=> L-2-Aminoadipate 6-semialdehyde + Hydrogen peroxide + Ammonia (R07598, EC 1.4.3.20)
ATP + L-Lysine + tRNA(Pyl) <=> AMP + Diphosphate + L-Lysyl-tRNA(Pyl) (R07646)
Fructoselysine 6-phosphate + H2O <=> L-Lysine + D-Glucose 6-phosphate (R08125, EC 3.5.-.-)
[tRNA(Ile2)]-cytidine34 + L-Lysine + ATP <=> [tRNA(Ile2)]-lysidine34 + AMP + Diphosphate + H2O (R09597, EC 6.3.4.19)
LysW-gamma-L-lysine + H2O <=> L-Lysine + alpha-Aminoadipate carrier protein LysW (R09779, EC 3.5.1.130)
L-Lysine <=> (2R,3R)-3-Methylornithine (R10010, EC 5.4.99.58)
L-Lysine + (2R,3R)-3-Methylornithine + ATP <=> (2R,3R)-3-Methylornithinyl-N6-lysine + Products of ATP breakdown (R10011, EC 6.3.2.59, 6.3.2.-)
L-Lysine + NAD+ <=> (S)-2,3,4,5-Tetrahydropyridine-2-carboxylate + NADH + H+ + Ammonia (R10054, EC 1.4.1.18)
L-Lysine <=> L-Pipecolate + Ammonia (R10277, EC 4.3.1.28)
L-Lysine + 8-Amino-7-oxononanoate <=> L-2-Aminoadipate 6-semialdehyde + 7,8-Diaminononanoate (R10699, EC 2.6.1.105)
L-Alanyl-gamma-D-glutamyl-L-lysine + H2O <=> L-Alanyl-D-glutamate + L-Lysine (R11190, EC 3.4.14.13)
epsilon-(gamma-L-Glutamyl)-L-lysine <=> L-Lysine + 5-Oxoproline (R11862, EC 4.3.2.8)
L-Lysine + 2-Oxoglutarate + Oxygen + Cl- + H+ <=> 4-Chloro-L-lysine + Succinate + CO2 + H2O (R12407, EC 1.14.20.-)
L-Arginine + L-Lysine <=> L-Ornithine + Homoarginine (R12506, EC 2.1.4.3)
ATP + L-Lysine + [L-Lysyl-carrier protein] <=> AMP + Diphosphate + L-Lysyl-[L-lysyl-carrier protein] (R13534, EC 6.2.1.77)
ATP + L-Lysine <=> Diphosphate + (L-Lysyl)adenylate (R13535, EC 6.2.1.77)

Pathways
Lysine biosynthesis (map00300)
Lysine degradation (map00310)
D-Amino acid metabolism (map00470)
Biotin metabolism (map00780)
Tropane, piperidine and pyridine alkaloid biosynthesis (map00960)
Aminoacyl-tRNA biosynthesis (map00970)
Biosynthesis of various siderophores (map00975)
Biosynthesis of various other secondary metabolites (map00997)
Biosynthesis of plant secondary metabolites (map01060)
Biosynthesis of alkaloids derived from ornithine, lysine and nicotinic acid (map01064)
Metabolic pathways (map01100)
Biosynthesis of secondary metabolites (map01110)
Microbial metabolism in diverse environments (map01120)
2-Oxocarboxylic acid metabolism (map01210)
Biosynthesis of amino acids (map01230)
ABC transporters (map02010)
Protein digestion and absorption (map04974)

Modules
Lysine biosynthesis, succinyl-DAP pathway, aspartate => lysine (M00016)
Lysine biosynthesis, AAA pathway, 2-oxoglutarate => 2-aminoadipate => lysine (M00030)
Lysine biosynthesis, mediated by LysW, 2-aminoadipate => lysine (M00031)
Lysine degradation, lysine => saccharopine => acetoacetyl-CoA (M00032)
Lysine biosynthesis, acetyl-DAP pathway, aspartate => lysine (M00525)
Lysine biosynthesis, DAP dehydrogenase pathway, aspartate => lysine (M00526)
Lysine biosynthesis, DAP aminotransferase pathway, aspartate => lysine (M00527)
Ethynylserine biosynthesis, lysine => ethynylserine (M00906)
Aerobactin biosynthesis, lysine => aerobactin (M00918)
Lysine degradation, bacteria, L-lysine => succinate (M00956)
Lysine degradation, bacteria, L-lysine => glutarate => succinate/acetyl-CoA (M00957)
Lysine degradation, bacteria, L-lysine => D-lysine => succinate (M00960)
Deferoxamine biosynthesis, lysine => deferoxamine E/B (M01053)

Networks
Lysine degradation (nt06036)

Classification
Compounds with biological roles > Peptides > Amino acids > Common amino acids

Comment
Same as: D02304

Cross-references
CAS: 56-87-1
PubChem: 3349
ChEBI: 18019
KNApSAcK: C00001378
PDB-CCD: LYS[PDBj]
J-GLOBAL: J9.176F
